EC 2.4.1.140: alternansucrase (BRENDA)
Reaction: Transfers alternately an alpha-D-glucosyl residue from sucrose to the 6-position and the 3-position of the non-reducing terminal residue of an alpha-D-glucan, thus producing a glucan having alternating alpha-(1->6)- and alpha-(1->3)-linkages
Class: Transferases > Glycosyltransferases > Hexosyltransferases
Synonyms: alternansucrase, glucansucrase, glucosyltransferase, sucrose-1,6(3)-alpha-glucan 6(3)-alpha-, sucrose:1,6-, 1,3-alpha-D-glucan 3-alpha- and 6-alpha-D-glucosyltransferase

Cote, G.L.; Robyt, J.F. Isolation and partial characterization of an extracellular glucansucrase from Leuconostoc mesenteroides NRRL B-1355 that synthesizes an alternating (1-6),(1-3)-alpha-D-glucan (1982), Carbohydr. Res., 101, 57-74.
Organisms: Leuconostoc mesenteroides, Leuconostoc mesenteroides NRRL B-1355
Protein: NRRL B-1355 [Leuconostoc mesenteroides, Leuconostoc mesenteroides NRRL B-1355]
Substrates and products: sucrose + alpha-D-glucan -> alternating-1,6-1,3-alpha-D-glucan [Leuconostoc mesenteroides, Leuconostoc mesenteroides NRRL B-1355]
Inhibitors (-): 2-Aminoethanol [Leuconostoc mesenteroides]; 3-Deoxy-3-fluoro-alpha-D-glucopyranosyl fluoride [Leuconostoc mesenteroides]; octyl beta-D-glucopyranoside [Leuconostoc mesenteroides]; SDS [Leuconostoc mesenteroides]; Tris(hydroxymethyl)aminomethane [Leuconostoc mesenteroides]
Localisation: extracellular [Leuconostoc mesenteroides]
Source tissue: culture medium [Leuconostoc mesenteroides]
pH optimum: 5.5 [Leuconostoc mesenteroides]
pH range: 4-7.2 (pH 4.0: about 75% of maximal activity, pH 7.2: about 60% of maximal activity) [Leuconostoc mesenteroides]

Lopez-Munguia, A.; Pelenc, V.; Remaud, M.; Biton, J.; Michel, J.M.; Lang, C.; Paul, F.; Monsan, P. Production and purification of alternansucrase, a glucosyltransferase from Leuconostoc mesenteroides NRRL B-1355, for the synthesis of oligoalternan (1993), Enzyme Microb. Technol., 15, 77-85.
Organisms: Leuconostoc mesenteroides, Leuconostoc mesenteroides NRRL B-1355
Protein: NRRL B-1355 [Leuconostoc mesenteroides, Leuconostoc mesenteroides NRRL B-1355]
Substrates and products: sucrose + alpha-D-glucan -> alternating-1,6-1,3-alpha-D-glucan [Leuconostoc mesenteroides, Leuconostoc mesenteroides NRRL B-1355]; sucrose + isomaltose -> oligoalternan [Leuconostoc mesenteroides, Leuconostoc mesenteroides NRRL B-1355]; sucrose + maltose -> oligoalternan (product: panose is the first acceptor product) [Leuconostoc mesenteroides, Leuconostoc mesenteroides NRRL B-1355]; sucrose + methyl-alpha-D-glucoside -> oligoalternan [Leuconostoc mesenteroides, Leuconostoc mesenteroides NRRL B-1355]
Source tissue: culture medium [Leuconostoc mesenteroides]
pH optimum: 5.6 [Leuconostoc mesenteroides]
pH range: 4.6-6.4 (about 50% of activity maximum at pH 4.6 and 6.4) [Leuconostoc mesenteroides]
Temperature optimum: 40 °C [Leuconostoc mesenteroides]
Temperature range: 30-50 °C (30°C: about 65% of maximal activity, 50°C: about 55% of maximal activity) [Leuconostoc mesenteroides]
Thermal stability: 40 °C (pH 5.4, half-life: 2 days) [Leuconostoc mesenteroides]
Purification: NRLL B-1355 [Leuconostoc mesenteroides]

Mukasa, H.; Shimamura, A.; Tsumori, H. Purification and characterization of cell-associated glucosyltransferase synthesizing insoluble glucan from Streptococcus mutans serotype c (1989), J. Gen. Microbiol., 135, 2055-2063.
Organisms: Streptococcus mutans
Protein: Ingbritt, serotype c
Substrates and products: sucrose + alpha-D-glucan -> alternating-1,6-1,3-alpha-D-glucan (product: the product is an insoluble D-glucan that consists of 76 mol% 1,3-alpha-linked glucose and 24 mol% 1,6-alpha-linked glucose)
Activators (+): Dextran T10 (1.7fold stimulation)
Inhibitors (-): below a sodium phosphate buffer concentration of 50 mM the activity is reduced by 75%
KM: 16.3 mM for sucrose
Specific activity: 7.31 µmol/min/mg
Localisation: cell associated
Subunits: x * 158000, SDS-PAGE with and without 2-mercaptoethanol
Molecular weight: 158000 Da (x * 158000, SDS-PAGE with and without 2-mercaptoethanol)
pH optimum: 6.5

Tsumori, H.; Shimamura, A.; Mukasa, H. Purification and properties of extracellular glucosyltransferase synthesizing 1,6-, 1,3-alpha-D-glucan from Streptococcus mutans serotype a (1985), J. Gen. Microbiol., 131, 3347-3353.
Organisms: Streptococcus mutans
Protein: HS6 serotype a
Substrates and products: sucrose + alpha-D-glucan -> alternating-1,6-1,3-alpha-D-glucan (product: glucan consists of 49.1 mol% 1,6-alpha-linked glucose and 33.9 mol% 1,3-alpha-linked glucose with 13.6 mol% terminal glucose and 3.3 mol% 1,3,6-alpha-branched glucose)
KM: 4.9 mM for sucrose
Specific activity: 89.7 µmol/min/mg
Localisation: extracellular
Source tissue: culture medium
Post-translational modification: glycoprotein (1.5% carbohydrate)
Subunits: x * 159000, SDS-PAGE
Molecular weight: 159000 Da (x * 159000, SDS-PAGE)
pH optimum: 6

Arguello-Morales, M.A.; Remaud-Simeon, M.; Pizzut, S.; Sarcabal, P.; Willemot, R.M.; Monsan, P. Sequence analysis of the gene encoding alternansucrase, a sucrose glucosyltransferase from Leuconostoc mesenteroides NRRL B-1355 (2000), FEMS Microbiol. Lett., 182, 81-85.
Organisms: Leuconostoc mesenteroides, Leuconostoc mesenteroides NRRL B-1355
Protein: NRRL B-1355 [Leuconostoc mesenteroides, Leuconostoc mesenteroides NRRL B-1355]
Substrates and products: sucrose + alpha-D-glucan -> alternating-1,6-1,3-alpha-D-glucan [Leuconostoc mesenteroides, Leuconostoc mesenteroides NRRL B-1355]; sucrose + maltose -> oligoalternan [Leuconostoc mesenteroides, Leuconostoc mesenteroides NRRL B-1355]
Cloning: expression in Escherichia coli [Leuconostoc mesenteroides]

Zahnley, J.C.; Smith, M.R. Cellular association of glucosyltransferases in Leuconostoc mesenteroides and effects of detergent on cell association (2000), Appl. Biochem. Biotechnol., 87, 57-70.
Organisms: Leuconostoc mesenteroides
Substrates and products: sucrose + alpha-D-glucan -> alternating-1,6-1,3-alpha-D-glucan
Localisation: particle-bound (the concentration of the enzyme in the particulate fraction suggests that it is associated primarily with the cell wall or membrane)

Smith, M.R.; Zahnley, J.C. Leuconostoc mesenteroides B-1355 mutants producing alternansucrases exhibiting decreases in apparent molecular mass (1997), Appl. Environ. Microbiol., 63, 581-586.
Organisms: Leuconostoc mesenteroides, Leuconostoc mesenteroides NRRL B-1355
Protein: strains: R15, R1579, R1622 and R1535; NRRL B-1355 [Leuconostoc mesenteroides]; NRRL B-1355 [Leuconostoc mesenteroides NRRL B-1355]
Substrates and products: sucrose + alpha-D-glucan -> alternating-1,6-1,3-alpha-D-glucan [Leuconostoc mesenteroides, Leuconostoc mesenteroides NRRL B-1355]
Subunits: cultures of strains B-1355 and R15 have a principal alternansucrase band of 204000 Da. These strains also produce minor alternansucrase bands. Cultures of strains R1579, R1622 and R1535 produce principal alternansucrase activity bands of 191000 Da, 161000 Da and 150000 Da, respectively and numerous minor bands [Leuconostoc mesenteroides]

Kim, D.; Kim, Y.M.; Park, M.R.; Park, D.H. Modification of Acetobacter xylinum bacterial cellulose using dextransucrase and alternansucrase (1999), J. Microbiol. Biotechnol., 9, 704-708.
Organisms: Leuconostoc mesenteroides
Substrates and products: sucrose + alpha-D-glucan -> alternating-1,6-1,3-alpha-D-glucan
Application: synthesis (modification of bacterial cellulose using sucrose, dextransucrase from Leuconostoc mesenteroides B-742CMB and alternansucrase from Leuconostoc B-1355C. This modification method produces a new bacterial cellulose that has a unique structure and probably new property)

Richard, G.; Morel, S.; Willemot, R.M.; Monsan, P.; Remaud-Simeon, M. Glucosylation of alpha-butyl- and alpha-octyl-D-glucopyranosides by dextransucrase and alternansucrase from Leuconostoc mesenteroides (2003), Carbohydr. Res., 338, 855-864.
Organisms: Leuconostoc mesenteroides
Substrates and products: sucrose + alpha-D-glucan -> alternating-1,6-1,3-alpha-D-glucan; sucrose + butyl alpha-D-glucopyranoside -> ?; sucrose + octyl-alpha-D-glucopyranoside -> ?

Arguello Morales, M.A.; Remaud-Simeon, M.; Willemot, R.M.; Vignon, M.R.; Monsan, P. Novel oligosaccharides synthesized from sucrose donor and cellobiose acceptor by alternansucrase (2001), Carbohydr. Res., 331, 403-411.
Organisms: Leuconostoc mesenteroides, Leuconostoc mesenteroides NRRL B-23192
Protein: NRRL B-23192 [Leuconostoc mesenteroides, Leuconostoc mesenteroides NRRL B-23192]
Substrates and products: sucrose + alpha-D-glucan -> alternating-1,6-1,3-alpha-D-glucan [Leuconostoc mesenteroides, Leuconostoc mesenteroides NRRL B-23192]; sucrose + cellobiose -> oligosaccharides (product: alpha-D-glucopyranosyl-(1,2)-(beta-D-glucopyranosyl-(1,4))-D-glucopyranose + alpha-D-glucopyranosyl-(1,6)-beta-D-glucopyranosyl-(1,4)-D-glucopyranose, the last compound in turn can be glycosylated leading to the synthesis of a tetrasaccharide with an additional alpha-(1,6)-linkage at the non-reducing end) [Leuconostoc mesenteroides, Leuconostoc mesenteroides NRRL B-23192]

Cote, G.L.; Dunlap, C.A. Alternansucrase acceptor reactions with methyl hexopyranosides (2003), Carbohydr. Res., 338, 1961-1967.
Organisms: Leuconostoc mesenteroides
Substrates and products: methyl D-allopyrano-sides are glucosylated primarily at position 6, yielding methyl alpha-D-glucopyranosyl-(1,6)-D-allopyranosides. The latter subsequently gave rise to methyl alpha-D-glucopyranosyl-(1,6)-alpha-D-glucopyranosyl-(1,6)-D-allopyranosides. The methyl alpha-D-hexopyranosides are better acceptors than the corresponding beta-glycosides; sucrose + methyl alpha-D-allo-pyranoside -> methyl alpha-D-glucopyranosyl-(1,6)-alpha-D-allopyranoside + alpha-D-glucopyranosyl-(1,6)-alpha-D-glucopyranosyl-(1,6)-alpha-D-allopyranoside + beta-D-fructofuranose (product: the product methyl alpha-D-glucopyranosyl-(1,6)-alpha-D-allopyranoside is subsequently glucosylated at position 6 to give rise to the trisaccharide methyl alpha-D-glucopyranosyl-(1,6)-alpha-D-glucopyranosyl-(1,6)-alpha-D-allopyranoside. Higher DP products are observed); sucrose + methyl alpha-D-galactopyranoside -> methyl alpha-D-glucopyranosyl-(1,3)-alpha-D-galactopyranoside + methyl alpha-D-glucopyranosyl-(1,4)-alpha-D-galactopyranoside + beta-D-fructofuranose (product: two initial products methyl alpha-D-glucopyranosyl-(1,3)-alpha-D-galactopyranoside and methyl alpha-D-glucopyranosyl-(1,4)-alpha-D-galactopyranoside, in a 2.5:1 molar ratio); sucrose + methyl alpha-D-galactopyranoside -> methyl alpha-D-glucopyranosyl-(1,4)-alpha-D-galactopyranoside + methyl alpha-D-glucopyranosyl-(1,3)-alpha-D-galactopyranoside + beta-D-fructofuranose (product: production of methyl alpha-D-glucopyranosyl-(1, 4)-alpha-D-galactopyranoside and methyl alpha-D-glucopyranosyl-(1,3)-alpha-D-galactopyranoside in the ratio 2.5:1); sucrose + methyl alpha-D-mannopyranoside -> methyl alpha-D-glucopyranosyl-(1,6)-alpha-D-mannopyranoside + methyl-3,6-di-O-alpha-D-glucopyranosyl-alpha-D-mannopyranoside + beta-D-fructofuranose (product: the major initial acceptor product is methyl alpha-D-glucopyranosyl-(1,6)-alpha-D-mannopyranoside, but several minor products are also isolated and characterized, including a 3,6-di-O-substituted mannopyranoside); sucrose + methyl beta-D-galactopyranoside -> ? (poor substrate); sucrose + methyl beta-D-mannopyranoside -> ? (poor substrate); sucrose + methyl-beta-D-glucopyranoside -> methyl beta-isomaltoside + methyl beta-isomaltotrioside + methyl alpha-D-glucopyranosyl-(1,3)-alpha-D-glucopyranosyl-(1,6)-beta-D-glucopyranoside + beta-D-fructofuranose (product: the initial product arising is methyl beta-isomaltoside, which is subsequently glucosylated to yield methyl beta-isomaltotrioside and methyl alpha-D-glucopyranosyl-(1,3)-alpha-D-glucopyranosyl-(1,6)-beta-D-glucopyranoside)

Cote, G.L.; Dunlap, C.A.; Appell, M.; Momany, F.A. Alternansucrase acceptor reactions with D-tagatose and L-glucose (2005), Carbohydr. Res., 340, 257-262.
Organisms: Leuconostoc mesenteroides, Leuconostoc mesenteroides NRRL B-21297
Protein: NRRL B-21297 [Leuconostoc mesenteroides, Leuconostoc mesenteroides NRRL B-21297]
Substrates and products: sucrose + alpha-D-glucopyranosyl-(1,4)-L-glucose -> ? [Leuconostoc mesenteroides, Leuconostoc mesenteroides NRRL B-21297]; sucrose + D-tagatose -> alpha-D-glucopyranosyl-(1,1)-beta-D-tagatopyranose [Leuconostoc mesenteroides, Leuconostoc mesenteroides NRRL B-21297]; sucrose + L-glucose -> alpha-D-glucopyranosyl-(1,6)-alpha-D-glucopyranosyl-(1,4)-L-glucose [Leuconostoc mesenteroides, Leuconostoc mesenteroides NRRL B-21297]; sucrose + maltose -> ? [Leuconostoc mesenteroides, Leuconostoc mesenteroides NRRL B-21297]

Kok-Jacon, G.A.; Vincken, J.P.; Suurs, L.C.; Wang, D.; Liu, S.; Visser, R.G. Expression of alternansucrase in potato plants (2007), Biotechnol. Lett., 29, 1135-1142.
Organisms: Leuconostoc mesenteroides, Leuconostoc mesenteroides NRRL B-1355
Cloning: expression in Solanum tuberosum. The Asr transcript levels correlated well with alternan accumulation in tuber juices [Leuconostoc mesenteroides]

Cote, G.L.; Sheng, S. Penta-, hexa-, and heptasaccharide acceptor products of alternansucrase (2006), Carbohydr. Res., 341, 2066-2072.
Organisms: Leuconostoc mesenteroides, Leuconostoc mesenteroides NRRL B-21297
Protein: NRRL B-21297 [Leuconostoc mesenteroides, Leuconostoc mesenteroides NRRL B-21297]
Substrates and products: sucrose + maltose -> ? (alternansucrase acceptor products from maltose do not contain dextran-type linkage sequences. Instead, the product series is comprised of an alternan-type linkage sequence, with some pairs of consecutive alpha-(1,6) linkages in the evennumbered members of the series. The distribution and sequence of linkages is apparently kinetically controlled. Branch formation is not detected below DP 8. Alternansucrase forms alpha-(1,3) linkages only when the acceptor is a-(1,6)-linked, thereby prohibiting the formation of sequences of alpha-(1,3) linkages. Furthermore, the enzyme appears not to make products containing more than two sequential alpha-(1,6) linkages, thereby prohibiting the formation of dextran-like linkage sequences) [Leuconostoc mesenteroides, Leuconostoc mesenteroides NRRL B-21297]

Bertrand, A.; Morel, S.; Lefoulon, F.; Rolland, Y.; Monsan, P.; Remaud-Simeon, M. Leuconostoc mesenteroides glucansucrase synthesis of flavonoid glucosides by acceptor reactions in aqueous-organic solvents (2006), Carbohydr. Res., 341, 855-863.
Organisms: Leuconostoc mesenteroides, Leuconostoc mesenteroides NRRL B-23192, Leuconostoc mesenteroides NRRL B-512F
Substrates and products: sucrose + luteolin -> luteolin-3'-O-alpha-D-glucopyranoside + luteolin-4'-O-alpha-D-glucopyranoside (8% conversion) [Leuconostoc mesenteroides, Leuconostoc mesenteroides NRRL B-512F, Leuconostoc mesenteroides NRRL B-23192]; sucrose + myricetin -> ? (49% conversion) [Leuconostoc mesenteroides, Leuconostoc mesenteroides NRRL B-512F, Leuconostoc mesenteroides NRRL B-23192]; sucrose + quercetin -> ? (4% conversion) [Leuconostoc mesenteroides, Leuconostoc mesenteroides NRRL B-512F, Leuconostoc mesenteroides NRRL B-23192]

Joucla, G.; Pizzut, S.; Monsan, P.; Remaud-Simeon, M. Construction of a fully active truncated alternansucrase partially deleted of its carboxy-terminal domain (2006), FEBS Lett., 580, 763-768.
Organisms: Leuconostoc mesenteroides
Protein: asr (Q9RE05)
Cloning: recombinant expression of the large alternansucrase (2057 amino acids) is hindered in Escherichia coli due to poor enzyme solubility and protein degradation. A truncated variant deleted of the APY repeats but harboring four C-terminal CW-like repeats display a high specific activity and the same specificity of product synthesis as the native enzyme. It is more soluble and suffers less degradation than full length alternansucrase

Iliev, I.; Vassileva, T.; Ignatova, C.; Ivanova, I.; Haertle, T.; Monsan, P.; Chobert, J.M. Gluco-oligosaccharides synthesized by glucosyltransferases from constitutive mutants of Leuconostoc mesenteroides strain Lm 28 (2008), J. Appl. Microbiol., 104, 243-250.
Organisms: Leuconostoc mesenteroides
Organism: constitutive mutants are obtained after chemical mutagenesis by ethyl methane sulfonate

Colte, G.; Sheng, S.; Dunlap, C. Alternansucrase acceptor products (2008), Biocatal. Biotransform., 26, 161-168.
Organisms: Leuconostoc mesenteroides
Substrates and products: sucrose + leucrose -> ? (regioselectivity of alternansucrase differs from dextransucrase. Alternansucrase shows greater ability to use leucrose as an acceptor, alternansucrase continues to transfer glucosyl units to leucrose, resulting in some unusual glucosyl-fructose oligosaccharides)
Names used: alternansucrase

Cote, G.L. Acceptor products of alternansucrase with gentiobiose. Production of novel oligosaccharides for food and feed and elimination of bitterness (2009), Carbohydr. Res., 344, 187-190.
Organisms: Leuconostoc mesenteroides, Leuconostoc mesenteroides NRRL B-21297
Protein: NRRL B-21297 [Leuconostoc mesenteroides, Leuconostoc mesenteroides NRRL B-21297]
Substrates and products: sucrose + gentiobiose -> ? (gentiobiose is better as an acceptor than isomaltose, acceptor products from gentiobiose, form in good yields (nearly 90% in unoptimized reactions). The initial product is a single trisaccharide, alpha-D-Glcp-(1-6)-beta-D-Glcp-(1-6)-D-Glc. Two tetrasaccharides are formed in approximately equal quantities: alpha-D-Glcp-(1-3)-alpha-D-Glcp-(1-6)-beta-D-Glcp-(1-6)-D-Glc and alpha-D-Glcp-(1-6)-alpha-D-Glcp-(1-6)-beta-D-Glcp-(1-6)-D-Glc. One pentasaccharide is isolated from the reaction mixture, alpha-D-Glcp-(1-6)-alpha-D-Glcp-(1-3)-alpha-D-Glcp-(1-6)-beta-D-Glcp-(1-6)-D-Glc) [Leuconostoc mesenteroides, Leuconostoc mesenteroides NRRL B-21297]; sucrose + isomaltose -> ? [Leuconostoc mesenteroides, Leuconostoc mesenteroides NRRL B-21297]

Cote, G.L.; Dunlap, C.A.; Vermillion, K.E. Glucosylation of raffinose via alternansucrase acceptor reactions (2009), Carbohydr. Res., 344, 1951-1959.
Organisms: Leuconostoc mesenteroides, Leuconostoc mesenteroides NRRL B-21297
Protein: NRRL B-21297 [Leuconostoc mesenteroides, Leuconostoc mesenteroides NRRL B-21297]
Substrates and products: sucrose + raffinose -> ? (the alternansucrase-catalyzed acceptor reaction with raffinose gives a gravimetric yield of alternan of 9.5% relative to the weight of sucrose, indicating that 20% of the glucosyl units are incorporated into alternan, and 80% into oligosaccharide acceptor products. The main products are the tetrasaccharides alpha-D-Glcp-(1-3)-alpha-D-Galp-(1-6)-alpha-D-Glcp-(1-2)-beta-D-Fruf and alpha-D-Glcp-(1-4)-alpha-D-Galp-(1-6)-alpha-D-Glcp-(1-2)-beta-D-Fruf in ratios ranging from 4:1 to 9:1, along with lesser amounts of alpha-D-Glcp-(1-6)-alpha-D-Galp-(1-6)-alpha-D-Glcp-(1-2)-beta-D-Fruf. Pentasaccharides, hexasaccharides and higher oligosaccharides are also produced) [Leuconostoc mesenteroides, Leuconostoc mesenteroides NRRL B-21297]
Application: drug development (formation of oligosaccharides by alternansucrase may serve as prebiotics) [Leuconostoc mesenteroides]
Names used: alternansucrase [Leuconostoc mesenteroides]; glucansucrase [Leuconostoc mesenteroides]

Bounaix, M.S.; Gabriel, V.; Robert, H.; Morel, S.; Remaud-Simeon, M.; Gabriel, B.; Fontagne-Faucher, C. Characterization of glucan-producing Leuconostoc strains isolated from sourdough (2010), Int. J. Food Microbiol., 144, 1-9.
Organisms: Leuconostoc citreum, Leuconostoc citreum B2, Leuconostoc citreum C-11, Leuconostoc citreum E16, Leuconostoc mesenteroides, Leuconostoc mesenteroides G15
Protein: D3JBW0, D3JC16, D3JC18 (D3JBW0: fragment; D3JC16: fragment; D3JC18: fragment) [Leuconostoc citreum]; D3JC16 (fragment) [Leuconostoc citreum B2]; D3JC18 (fragment) [Leuconostoc citreum C-11]; D3JBW0 (fragment) [Leuconostoc citreum E16]

Hernandez-Hernandez, O.; Cote, G.L.; Kolida, S.; Rastall, R.A.; Sanz, M.L. In vitro fermentation of alternansucrase raffinose-derived oligosaccharides by human gut bacteria (2011), J. Agric. Food Chem., 59, 10901-10906.
Organisms: Leuconostoc mesenteroides, Leuconostoc mesenteroides NRRL B-21297
Substrates and products: sucrose + alpha-D-glucan -> alternating-1,6-1,3-alpha-D-glucan [Leuconostoc mesenteroides, Leuconostoc mesenteroides NRRL B-21297]

Musa, A.; Miao, M.; Zhang, T.; Jiang, B. Biotransformation of stevioside by Leuconostoc citreum SK24.002 alternansucrase acceptor reaction (2014), Food Chem., 146, 23-29.
Organisms: Leuconostoc citreum, Leuconostoc citreum SK24.002
Substrates and products: LC/MS product analysis [Leuconostoc citreum, Leuconostoc citreum SK24.002]; stevioside + sucrose -> ? (transglucosylation; product: the product is composed of mono-, di-, and triglucosylated stevioside and their isomers) [Leuconostoc citreum, Leuconostoc citreum SK24.002]
pH optimum: 5.4 [Leuconostoc citreum]
pH range: 4-7 (activity profile, overview) [Leuconostoc citreum]
Temperature optimum: 20 °C [Leuconostoc citreum]
Temperature range: 20-40 °C (activity profile, overview) [Leuconostoc citreum]
Application: the enzyme is utilised in the biotransformation of stevioside to fully or partially remove the bitter taste of the stevioside, 13-O-beta-sophorosyl-19-O-beta-D-glucosyl-steviol, a non-cariogenic and low-calorigenic diterpenoid glycoside with a bitter taste and a bad aftertaste, from the leaves of Stevia rebaudiana, commercially used as a low calorie and a non-cariogenic sweetener. Effects of reaction condition and enzyme concentration on biotransformation, overview [Leuconostoc citreum]

Molina, M.; Moulis, C.; Monties, N.; Pizzut-Serin, S.; Guieysse, D.; Morel, S.; Cioci, G.; Remaud-Simeon, M. Deciphering an undecided enzyme investigations of the structural determinants involved in the linkage specificity of alternansucrase (2019), ACS Catal., 9, 2222-2237 .
Organisms: Leuconostoc citreum, Leuconostoc citreum NRRL B-1355
Protein: D3JC16 (i.e. Leuconostoc mesenteroides NRRL B-1355) [Leuconostoc citreum, Leuconostoc citreum NRRL B-1355]
Substrates and products: 2 sucrose -> ? [Leuconostoc citreum, Leuconostoc citreum NRRL B-1355]; for the docking calculations, a model of the ASRDELTA2 glucosyl-enzyme intermediate is constructed based on the high resolution structure of the GH13 covalent intermediate (PDB ID 1S46). Maltose is the best known acceptor for ASR [Leuconostoc citreum, Leuconostoc citreum NRRL B-1355]; sucrose + maltose -> ? (maltose undergoes alpha-1,6 glucosylation alone to give the oligodextran of DP3 (OD3 panose, alpha-D-Glcp-(1->6)-alpha-D-Glcp-(1->4)-D-Glc), which can be further elongated at either the O6 or the O3 position of the nonreducing unit to give the structures OD4 (alpha-D-Glcp-(1->6)-alpha-D-Glcp-(1->6)-alpha-D-Glcp-(1->4)-D-Glc) and OA4 (alpha-D-Glcp-(1->3)-alpha-D-Glcp-(1->6)-alpha-D-Glcp-(1->4)-D-Glc), respectively. The oligosaccharide OA4 is quick to appear at the beginning of the reaction (1 min) and accumulates at a much higher level than OD4, indicating that panose is preferentially elongated with an alpha-1,3 linkage. A very small peak of OD5 originating from OD4 only appears toward the end of the reaction (after about 30 min) and is not elongated further (no OD6 is found). As soon as the OA4 starts to accumulate, it is efficiently converts to OA5 (alpha-D-Glcp-(1->6)-alpha-D-Glcp-(1->3)-alpha-D-Glcp-(1->6)-alpha-D-Glcp-(1->4)-D-Glc). The OA5 itself can act as an acceptor for the formation of two OA6s (alpha-D-Glcp-(1->6)-alpha-D-Glcp-(1->6)-alpha-D-Glcp-(1->3)-alpha-D-Glcp-(1->6)-alpha-D-Glcp-(1->4)-DGlc and alpha-D-Glcp-(1->3)-alpha-D-Glcp-(1->6)-alpha-D-Glcp-(1->3)-alpha-D-Glcp-(1->6)-alpha-D-Glcp-(1->4)-D-Glc)) [Leuconostoc citreum, Leuconostoc citreum NRRL B-1355]
Metals and ions: Ca2+ (a calcium ion is present at the interface between domain A and B in interaction with Glu589, Asp595 (motif V), Asp1173 (motif I), and Asn639 (motif II) forming the binding site) [Leuconostoc citreum]
KM: kinetic study conducted with ASR C-APY-del shows that both high molar mass and low molar mass alternan populations are formed in the early stage of the reaction, suggesting that ASR follows a semiprocessive mechanism of polymerization [Leuconostoc citreum]
Function: evolution (the enzyme belongs to the glycoside hydrolase family 70 (GH70)) [Leuconostoc citreum]; analysis of structural determinants involved in the linkage specificity of alternansucrase (ASR), overview. ASR displays two different acceptor subsites in the prolongation of its subsites -1 and +1. The first one is defined by Trp675, a residue of subsite +2, and orients acceptor binding exclusively toward alpha-1,6 linkage synthesis. The second binding site comprises Asp772 and Trp543, two residues defining the +2' and +3' subsites, respectively, which are critical for alpha-1,3 linkage formation. It is proposed that the interplay between these two acceptor sites controls alternance. The enzyme is predicted to adopt the same fold as the other glucansucrases and the same alpha-retaining mechanism involving the contribution of Asp635, Glu673, and Asp767. These amino acids play the role of, respectively, the nucleophile, acid/base catalyst, and transition state stabilizer (TSS) implicated in the formation of the beta-D-glucosyl-enzyme intermediate. Kinetic study conducted with ASR C-APY-del shows that both high molar mass and low molar mass alternan populations are formed in the early stage of the reaction, suggesting that ASR follows a semiprocessive mechanism of polymerization. Three-dimensional structure analysis, overview [Leuconostoc citreum]; physiological function (alternansucrase (ASR) is an alpha-transglucosylase capable of catalyzing high and low molar mass alternan, an alpha-glucan comprising alternating alpha-1,3 and alpha-1,6 linkages in its linear chain. ASR also catalyzes transglucosylation from sucrose to many different types of sugar acceptors: methyl-alpha-D-glucoside, maltose, maltodextrin, maltitol, isomaltooligosaccharides, cellobiose, melibiose, raffinose, gentiobiose, and lactose, and produces glucosylated products showing interesting prebiotic properties) [Leuconostoc citreum]
Variants: generation of a truncated version of alternansucrase, mutant ASRDELTA2 (ASR (Met1-Ala2057)), three-dimensional structure determination and analysis. Unusual repeated sequences named APY repeats are identified at the C-terminal end of the protein. Their deletion in the mutant ASR C-APY-del (Met1-Gly1425) does not impact the product profile but significantly increases the enzyme half-life time at 50°C by 5fold compared to the full-length ASR. Generation of several truncated forms: ASRDELTA2, ASRDELTA3, ASRDELTA4, and ASRDELTA5, which are deleted, respectively, of the signal peptide (Met1-His38), one predicted disordered region (Met1-Asp78), two predicted disordered regions (Met1-Pro152), and the entire domain V (Met1-Ser398 and Gln1305-Gly1425). Domain organization of ASR truncated mutants, catalytic sites and domain properties of wild-type and mutant enzymes, detailed overview [Leuconostoc citreum]
Subunits: the catalytic domain A of ASRDELTA2 is formed by a (beta/alpha)8 barrel [Leuconostoc citreum]
pH optimum: 5.75 (assay at) [Leuconostoc citreum]
Temperature optimum: 45 °C [Leuconostoc citreum]
Crystal structure: purified recombinant truncated mutant ASRDELTA2 (ASR (Met1-Ala2057)), sitting drop vapour diffusion method, mixing of 200 nl of 8 mg/ml protein in 30 mM MES buffer, pH 6.5, 100 mM NaCl, 0.05 g/l CaCl2, and 10 mM isomaltohexaose, with 200 nl of reservoir solution containing 17% w/v PEG 3350, and NaNO3 0.5 M, 3 months, at 12°C, X-ray diffraction structure determination and analysis at 2.8 A resolution [Leuconostoc citreum]
Cloning: gene asr, recombinant expression of wild-type enzyme and truncated mutants in Escherichia coli strain BL21(DE3) [Leuconostoc citreum]
Purification: recombinant wild-type enzyme and truncated mutants from Escherichia coli strain BL21(DE3) by nickel affinity chromatography and gel filtration, followed by ultrafiltration [Leuconostoc citreum]
Application: synthesis (alternan polymer is more water soluble and less viscous than dextrans, making it a good substitute for Arabic gum. Nanoparticles and films have been obtained with alternan produced by Leuconostoc citreum ABK-1 alternansucrase, thereby opening up other potential applications in nanotechnology) [Leuconostoc citreum]
Names used: ASR [Leuconostoc citreum]

Musa, A.; Jiang, B.; Ma, H.; Gasmalla, M.A.A.; Abdalhai, M.H.; Al-alfarga, A. Di-glycosyl-stevioside production via Leuconostoc citreum sk24.002 alternansucrase enzymatic reaction and structural characterization (2019), J. Food Meas. Charact., 13, 1159-1165 .
Organisms: Leuconostoc citreum, Leuconostoc citreum SK24.002
Protein: D3JC16 [Leuconostoc citreum, Leuconostoc citreum SK24.002]
Substrates and products: alternansucrase enzyme from Leuconostoc citreum SK24.002 is used to produce di-glycosyl-stevioside through acceptor reaction. Identification of the di-glycosyl-stevioside structure as 13-([alpha-D-glucopyranosyl-(1->3)-alpha-D-glucopyranosyl-(1->6)-beta-D glucopyranosyl-(1->2)-beta-D-glucopyranosyl]oxy)kaur-16-en-19-oic acid beta-D glucopyranosyl ester, method optimization and evaluation, overview [Leuconostoc citreum, Leuconostoc citreum SK24.002]
Function: catalytic mechanism of di-glycosyl-stevioside synthesis, overview [Leuconostoc citreum]
pH optimum: 5.4 (assay at) [Leuconostoc citreum]
Temperature optimum: 25 °C (assay at) [Leuconostoc citreum]
Application: synthesis (alternansucrase enzyme from Leuconostoc citreum SK24.002 is used to produce di-glycosyl-stevioside through acceptor reaction, optimized method, overview) [Leuconostoc citreum]

Wangpaiboon, K.; Padungros, P.; Nakapong, S.; Charoenwongpaiboon, T.; Rejzek, M.; Field, R.A.; Pichyangkura, R. An alpha-1,6-and alpha-1,3-linked glucan produced by Leuconostoc citreum ABK-1 alternansucrase with nanoparticle and film-forming properties (2018), Sci. Rep., 8, 8340 .
Organisms: Leuconostoc citreum, Leuconostoc citreum ABK-1
Protein: D3JC16 [Leuconostoc citreum, Leuconostoc citreum ABK-1]
Substrates and products: 2 sucrose -> ? [Leuconostoc citreum, Leuconostoc citreum ABK-1]; product analysis, determination of alternan nanoparticle size distribution by dynamic light scattering [Leuconostoc citreum, Leuconostoc citreum ABK-1]; sucrose + alpha-D-glucan -> ? [Leuconostoc citreum, Leuconostoc citreum ABK-1]
Metals and ions: Ca2+ (22% activation at 10 mM) [Leuconostoc citreum]; Co2+ (10% activation at 10 mM) [Leuconostoc citreum]; Mn2+ (activates 2.4fold, 138%) [Leuconostoc citreum]; no effect by 10 mM Mg2+ [Leuconostoc citreum]
Activators (+): no effect by 10 mM EDTA [Leuconostoc citreum]; Triton X-100 (21% activation at 0.1% v/v) [Leuconostoc citreum]
Inhibitors (-): Cu2+ (86% inhibition at 10 mM) [Leuconostoc citreum]; Fe3+ (94% inhibition at 10 mM) [Leuconostoc citreum]; no effect by 10 mM EDTA [Leuconostoc citreum]; Zn2+ (39% inhibition at 10 mM) [Leuconostoc citreum]
KM: 32.2 mM for sucrose (pH 5.0, 40°C, recombinant enzyme) [Leuconostoc citreum]
kcat: 290 s-1 for sucrose (pH 5.0, 40°C, recombinant enzyme) [Leuconostoc citreum]
kcat/KM: 9 mM-1 s-1 for sucrose (pH 5.0, 40°C, recombinant enzyme) [Leuconostoc citreum]
Specific activity: 34.7 µmol/min/mg (purified recombinant enzyme, pH 5.0, 40°C) [Leuconostoc citreum]
Function: evolution (the enzyme belongs to the CAZy glycoside hydrolase family 70 (GH70)) [Leuconostoc citreum]; physiological function (alternansucrase catalyses the sequential transfer of glucose residues from sucrose onto another sucrose molecule to form a long chain polymer, known as alternan. The insoluble polymer alternan has alternating alpha-1,6 and alpha-1,3 glycosidic linkages as has been judged by using 13C NMR spectroscopy and methylation analysis, partially hydrolysed product analysis, and enzymatic analysis) [Leuconostoc citreum]
pH optimum: 5 (recombinant enzyme) [Leuconostoc citreum]
Temperature optimum: 40 °C (recombinant enzyme) [Leuconostoc citreum]
Temperature range: 30-55 °C (activity range, profile overview) [Leuconostoc citreum]
Cloning: gene Lcalt, rcombinant expression in Escherichia coli strain BL21(DE3) [Leuconostoc citreum]
Purification: rcombinant enzyme from Escherichia coli strain BL21(DE3) by anion exchange chromatography, hydrophobic interaction chromatography, and dialysis [Leuconostoc citreum]
Names used: alternansucrase [Leuconostoc citreum]; Lcalt [Leuconostoc citreum]